# RbsR regulon

Organism: Klebsiella pneumoniae subsp. pneumoniae MGH 78578
Source: RegPrecise 3
Regulator type: Transcription factor
Regulation mode: repressor
Size: 6 genes in 1 operons
Method: comparative genomics reconstruction; positions are relative to the first gene's start codon

Regulated operons:
Operon rbsD-rbsA-rbsC-rbsB-rbsK-rbsR
  Sites: CTCGCGAAACGTTTCGATGG at -116 (score 6.2); TTAGCGAAACGTTTCGCTAG at -38 (score 7.1)
  rbsD (KPN_04153): D-ribose pyranase (D-ribose mutarotase) (EC 5.5.1.n1)
  rbsA (KPN_04154): Ribose ABC transport system, ATP-binding protein RbsA (TC 3.A.1.2.1)
  rbsC (KPN_04155): Ribose ABC transport system, permease protein RbsC (TC 3.A.1.2.1)
  rbsB (KPN_04156): Ribose ABC transport system, periplasmic ribose-binding protein RbsB (TC 3.A.1.2.1)
  rbsK (KPN_04157): Ribokinase (EC 2.7.1.15)
  rbsR (KPN_04158): Transcriptional repressor of ribose utilization, LacI family

Biological process: Ribose utilization
Effector: Ribose
Regulator family: LacI
Regulator locus tag: KPN_04158
Regulog: RbsR - Enterobacteriales
